degA regulon
Bacillus subtilis subsp. subtilis str. 168, Abasy Atlas

Regulator gene: BSU10840, transcriptional repressor of iolX (LacI family)

Repressed targets (1):
- iolX (BSU10850), scyllo-inositol 2-dehydrogenase (NAD(+)): weak evidence
